MNXR149946: sterol 22-desaturase

Reaction: sitosterol + a reduced flavin + O2 = an oxidized flavin + stigmasterol + 2 H2O
Not balanced or not checked.
EC numbers: 1.14.19.41 (sterol 22-desaturase)

The same reaction in each source database:
- MetaCyc RXN-4243: sitosterol + a reduced [NADPH-hemoprotein reductase] + dioxygen => stigmasterol + an oxidized [NADPH-hemoprotein reductase] + 2 H2O
